Organism: Pelodictyon phaeoclathratiforme (strain DSM 5477 / BU-1)

Sub-pathway: L-isoleucine from 2-oxobutanoate
Step 2 of 4: Ketol-acid reductoisomerase (NADP(+)), gene ilvC (Ppha_2172), UniProt B4SDK7, EC 1.1.1.86
  (2R)-2,3-dihydroxy-3-methylbutanoate + NADP(+) = (2S)-2-acetolactate + NADPH + H(+) [RHEA:22068]
  (2R,3R)-2,3-dihydroxy-3-methylpentanoate + NADP(+) = (S)-2-ethyl-2-hydroxy-3-oxobutanoate + NADPH + H(+) [RHEA:13493]
  Cofactors: Mg(2+)
  Evidence for the pathway: by sequence model
Step 3 of 4: Dihydroxy-acid dehydratase, gene ilvD (Ppha_2167), UniProt B4SDK2, EC 4.2.1.9
  (2R)-2,3-dihydroxy-3-methylbutanoate => 3-methyl-2-oxobutanoate + H2O [RHEA:24809]
  (2R,3R)-2,3-dihydroxy-3-methylpentanoate => (S)-3-methyl-2-oxopentanoate + H2O [RHEA:27694]
  Cofactors: [2Fe-2S] cluster, Mg(2+)
  Evidence for the pathway: by sequence model

Pathway: L-isoleucine biosynthesis (amino-acid biosynthesis) in Pelodictyon phaeoclathratiforme (strain DSM 5477 / BU-1).
